Regulator: EXOC3 (exocyst complex component 3)
Species: Homo sapiens
Database: CollecTRI2
Regulator class: DNA-binding transcription factor
Content: signed links from curated resources and from text mining of abstracts (ExTRI2); counts in brackets are statements of an increase or a decrease

Repressed targets (1):
- AHR (aryl hydrocarbon receptor): ExTRI2; PMID 15013435
